Reaction: Digalactosyl-diacylglycerol(16:1(9Z)/16:0) + 1,2-Diacyl-sn-glycerol (1-(9Z)-octadecenoyl,2-hexadecanoyl, 18:1(9Z)/16:0) = 1,2-Diacyl-3-O-galactosyl-sn-glycerol(16:1(9Z)/16:0) + Monogalactosyldiacylglycerol (1-(9Z)-octadecenoyl,2-hexadecanoyl, 18:1(9Z)/16:0)
Not balanced or not checked.

The same reaction in each source database:
- BiGG: 1,2-Diacyl-sn-glycerol (1-(9Z)-octadecenoyl,2-hexadecanoyl, 18:1(9Z)/16:0) + Digalactosyl-diacylglycerol(16:1(9Z)/16:0) = Monogalactosyldiacylglycerol (1-(9Z)-octadecenoyl,2-hexadecanoyl, 18:1(9Z)/16:0) + 1,2-Diacyl-3-O-galactosyl-sn-glycerol(16:1(9Z)/16:0)

Names: Galactolipid galactosyltransferase(16:1(9Z)/16:0)

Source identifiers: BiGG GGGT_HDE_PALM_5_h
MetaNetX MNXR157671
